C1b-C2b:*-*:C1z+C6a-C2y+C6a; C1z-C2y:X-*:C1b+C2x+O7x-C2b+C2x+O7x
KEGG reaction class RC01167 (atom-type changes at the reaction centre, the different atoms and the matched atoms)

## Substrate-product pairs
- cis-4-Carboxymethylenebut-2-en-4-olide / 2-Chloro-2,5-dihydro-5-oxofuran-2-acetate
- 2,4-Dichloro-2,5-dihydro-5-oxofuran-2-acetate / cis-2-Chloro-4-carboxymethylenebut-2-en-1,4-olide

## Reactions
- 2-Chloro-2,5-dihydro-5-oxofuran-2-acetate <=> cis-4-Carboxymethylenebut-2-en-4-olide + Hydrochloric acid (R04500)
- 2,4-Dichloro-2,5-dihydro-5-oxofuran-2-acetate <=> cis-2-Chloro-4-carboxymethylenebut-2-en-1,4-olide + Hydrochloric acid (R10097)

## Pathways
- Chlorocyclohexane and chlorobenzene degradation (rn00361)
- Microbial metabolism in diverse environments (rn01120)
